# HLA-DQB1
Organism: Mus musculus

Ligands in cell-cell communication lists:
Hcrt (Hypocretin neuropeptide precursor): listed by Yuzwa 2016